# GRAPL
Organism: Homo sapiens
Identifier: Q8TC17
Protein name: GRB2-related adapter protein-like

Regulation collected from pathway and interaction resources:
- AR (Androgen receptor) regulates transcription of GRAPL [HTRIdb; PMID 20610535]

Intercellular roles and location: intracellular